Category: Hyperalgesia
Organism: Homo sapiens
Source: DisGeNet, disease

Members (83):
- ADM, AGER, AGT, AIF1, ALOX12, ALOX5, AVP, BDKRB1, BDKRB2, CACNA1H, CACNA2D1, CALCA, CAMK2A, CARTPT, CCKBR, CCL2, CNR1, CNR2, COMT, CRHR1, CSK, CXCL8, DRD3, EDN1, FOS, GAL, GDNF, GFAP, GRIN1, GRIN2B, HMGB1, HOXD1, HTR2A, IGF1, IL10, IL1A, IL1B, IL1RN, IL6, INSR, ITGA2, KNG1, MAPK1, MAPK3, MAPK7, MAPK8, MAPK9, MC1R, MMP3, MPZ
- NGF, NOS1, NOS2, NTF3, OPRM1, P2RX2, P2RX3, PDYN, PNOC, PRKCE, PRKCG, PRKCZ, PROK2, PROKR1, PTGER1, PTGS1, PTGS2, PTHLH, RAF1, SCN10A, SCN11A, SLC12A5, SPARC, SYN2, TAC1, TACR1, THBD, TNF, TNFRSF11B, TRPA1, TRPV1, TRPV4, VIP